# Suxethonium chloride (INN)
KEGG drug D08553
Also called: Curacit (TN)

Properties:
- Formula: C16H34N2O4. 2Cl
- Exact mass: 388.1896
- Mol weight: 389.36

Efficacy:
- Neuromuscular blocking agent

Class:
- Musculo-skeletal system agent
- DG02029  Muscle relaxant
- DG01696  Peripherally-acting muscle relaxant
- DG03117  Nondepolarizing neuromuscular blocking agent
- DG01742  Quaternary ammonium compound type muscle relaxant

Classification:
- Drug groups > Musculo-skeletal system agent > DG02029  Muscle relaxant > DG01696  Peripherally-acting muscle relaxant > DG03117  Nondepolarizing neuromuscular blocking agent
- Drug groups > Musculo-skeletal system agent > DG01742  Quaternary ammonium compound type muscle relaxant

Cross-references:
- CAS: 54063-57-9
- PubChem: 96025238
- LigandBox: D08553
- NIKKAJI: J244.929C
